A KEGG ortholog group

Name of this ortholog: DNA binding protein, CC1 family
KEGG ortholog K28130
Symbol: cc1
